MNXR146978: acyl-CoA:L-glutamine N-acyltransferase

Reaction: L-glutamine + Acyl-CoA = CoA + an N(2)-acyl-L-glutamine
Not balanced or not checked.
Compounds:
- L-glutamine (MNXM37; chebi:58359), C5H10N2O3, charge 0, SMILES NC(=O)CC[C@H]([NH3+])C(=O)[O-]
- Acyl-CoA (MNXM729261; seedM:cpd11611), C22H31N7O17P3S*, charge -4, SMILES [*]C(=O)SCCNC(=O)CCNC(=O)[C@H](O)C(C)(C)COP(=O)([O-])OP(=O)([O-])OC[C@H]1O[C@@H](N2C=NC3=C(N)N=CN=C32)[C@H](O)[C@@H]1OP(=O)([O-])[O-]
- CoA (MNXM727276; chebi:57287), C21H32N7O16P3S, charge -4, SMILES CC(C)(COP(=O)([O-])OP(=O)([O-])OC[C@H]1O[C@@H](N2C=NC3=C2N=CN=C3N)[C@H](O)[C@@H]1OP(=O)([O-])[O-])[C@@H](O)C(=O)NCCC(=O)NCCS
- an N(2)-acyl-L-glutamine (MNXM8913; chebi:87584), C6H8N2O4*, charge -1, SMILES [*]C(=O)N[C@@H](CCC(N)=O)C(=O)[O-]
EC numbers: 2.3.1.68 (glutamine N-acyltransferase)

The same reaction in each source database:
- ModelSEED rxn05860 (acyl-CoA:L-glutamine N-acyltransferase; Acyl-CoA:L-glutamine N-acyltransferase; R00577): L-Glutamine + Acyl-CoA = CoA + H+ + N-Acyl-L-glutamine
